To detect potential pathways and target genes in infantile Pompe patients using computational analysis
To detect potential pathways and target genes in infantile Pompe patients using computational analysis. Aynur Karadağ Gürel, et al. Bioimpacts. 2022;12(2):89-105. PMC8905584, F10

To research the underlying mechanisms for the variable response to ERT, enrichment analysis and PPI analysis results revealed the interaction of many gene groups, and a gene network was obtained by modeling the functional relationships between these genes. PPI networks were mapped to find the correlations between PD prognostic biomarkers and prognostic DNA biomarkers in PD. Many genes are associated with KEGG pathways. In the focal adhesion pathway, the three nodes with the most interactions on PPI analysis were the VCL and TLN1 genes. The genes talin (TLN1) and vinculin (VCL) encode various structural proteins and ensure interactions with actin filaments on integrins. VCL is expressed in all sites binding actin cell skeletons to sarcoma and is a membrane-linked protein that indirectly binds to integrins via talin. A study by Zemljic-Harpf et al found talin-1 expression in cardiomyocytes in patients with heart failure was increased compared to control cells. The reduction in cardiomyocytes' TLN1 expression was shown to assist cardiac remodeling. Vasile et al showed that obstructive hypertrophic cardiomyopathy was associated with reduced VCL expression in intercalation disks. In our study, the increase in expression of these two genes leads to the consideration that they play a role in the resistance and lead to cardiac disruption. In previous studies, these two genes were not associated with PD. The increased VCL and TLN1 expression in the group without response to medication may be associated with worsened prognosis (). Additionally, when networks are examined after protein-protein interaction analysis, the differentially expressed M6PR gene was identified to have a central role among genes with increased expression in the lysosome pathway (). As a result, they may act as a marker for PD diagnosis. The FYN gene related to focal adhesion was shown to play a central role among genes with reduced expression in the unresponsive group in week 52. Two genes, YES1 and FYN, were found to have the strongest interaction (). Some components of the focal adhesion molecules participate in structural interactions between membrane receptors and the actin cell skeleton. This leads to the consideration that it may be an important pathway requiring research for disruption of structures related to muscle structure and response to medication. Another emerging pathway in string analysis of reducing genes is the cell cycle. Among nine genes (CDC20, CDC23, CDC26, CREBBP, MAD2L1, RBL1, SMAD3, SMC3, and TFDP1) in the cell cycle pathway with differential expression, CDC20, CDC23 and CDC26 were found to have the highest node numbers. In the IOPD iPS-based skeletal muscle model created by Yoshida et al previously, the cell cycle or cell proliferation pathways emerged among 175 genes and increased expression of MYBL2, NDC80, CCNB2, GINS2, MAD2L1, CCNA2, TPX2, BUB1B, CCNB1, and UHRF1 was shown in the group receiving ERT. The reduction in expression of cell cycle genes in the group without a response to ERT indicates that a detailed study of this pathway will be beneficial.

Text mining of the figure suggests these Homo sapiens genes: STRC, APC, FER, PXN, CBL, STX3
Text mining of the figure suggests these Mus musculus genes: act, Coc, Strc, Fyb1, Apc, Fer, Pxn, Cbl, Stx3
